DTD1 (SGD:S000002378)
Organism: Saccharomyces cerevisiae S288C
Type: Gene Ontology causal activity model

Annotated activities:
- DTD1 has D-leucyl-tRNA(Leu) deacylase activity [PMID 10918062]
- DTD1 has D-tyrosyl-tRNA(Tyr) deacylase activity [PMID 10766779]
- DTD1 acts in tRNA metabolic process [PMID 10918062]
Other statements:
- DTD1 (located in cytoplasm) [PMID 14562095]